# Phospholipid scramblase
Organism: Homo sapiens
Source: UniProt family, family

Members (5):
- PLSCR1, PLSCR2, PLSCR3, PLSCR4, PLSCR5